MNXR96883: Coproporphyrinogen III oxidase (O2 required)

Reaction: 2 CO2 + protoporphyrinogen IX + 2 H2O2 = 2 H(+) + 2 O2 + coproporphyrinogen III
Mass and charge balanced.
Compounds:
- CO2 (MNXM13; chebi:16526), CO2, charge 0, SMILES O=C=O
- protoporphyrinogen IX (MNXM351; chebi:57307), C34H38N4O4, charge -2, SMILES C=CC1=C2CC3=C(C)C(C=C)=C(CC4=C(C)C(CCC(=O)[O-])=C(CC5=C(CCC(=O)[O-])C(C)=C(CC(=C1C)N2)N5)N4)N3
- H2O2 (MNXM732620; chebi:16240), H2O2, charge 0, SMILES [H]OO[H]
- H(+) (MNXM1; mnx:PROTON), H, charge 1, SMILES [H+]
- O2 (MNXM735438; chebi:15379), O2, charge 0, SMILES O=O
- coproporphyrinogen III (MNXM735625; chebi:57309), C36H40N4O8, charge -4, SMILES CC1=C2CC3=C(C)C(CCC(=O)[O-])=C(CC4=C(CCC(=O)[O-])C(C)=C(CC5=C(CCC(=O)[O-])C(C)=C(CC(=C1CCC(=O)[O-])N2)N5)N4)N3
EC numbers: 1.3.3.3 (coproporphyrinogen oxidase)

The same reaction in each source database:
- BiGG CPPPGO_1 (Coproporphyrinogen III oxidase (O2 required)): 2 CO2 CO2 + 2 Hydrogen peroxide + Protoporphyrinogen IX = Coproporphyrinogen III + 2 H+ + 2 O2 O2
- ModelSEED rxn12220 (coproporphyrinogen oxidase; RXN0-1461; coproporphyrinogen III oxidase (O2 required)): 2 O2 + 2 H+ + CoproporphyrinogenIII = 2 CO2 + 2 H2O2 + ProtoporphyrinogenIX
- ModelSEED rxn35388 (coproporphyrinogen III oxidase (O2 required); R_CPPPGO; coproporphyrinogen oxidase): 2 O2 + 2 H+ + CoproporphyrinogenIII = 2 CO2 + 2 H2O2 + ProtoporphyrinogenIX
